L-arginine degradation X (arginine monooxygenase pathway) (MetaCyc pathway; reactions matched in BKMS-react)

- arginine 2-monooxygenase (EC 1.13.12.1); lysine 2-monooxygenase (EC 1.13.12.2): L-arginine + O2 = 4-guanidinobutanamide + CO2 + H2O
   note: natural substrates
   ids: KEGG R00559; MetaCyc ARGININE-2-MONOOXYGENASE-RXN; BRENDA BR40466
- amidase (EC 3.5.1.4) [Saccharomyces cerevisiae S288C AMD2; Arabidopsis thaliana AMI1, At4g34880]: 4-Guanidinobutanamide + H2O <=> 4-Guanidinobutanoate + Ammonia
   note: natural substrates
   ids: KEGG R03180; MetaCyc GUANIDINOBUTANAMIDE-NH3-RXN
- D-arginase (EC 3.5.3.10); Guanidinopropionase (EC 3.5.3.17) [Homo sapiens AGMAT; Mus musculus Agmat]; guanidinoacetase (EC 3.5.3.2); guanidinobutyrase (EC 3.5.3.7) [Homo sapiens AGMAT; Mus musculus Agmat]: 4-guanidinobutanoate + H2O = 4-aminobutanoate + urea
   note: natural substrates
   ids: KEGG R01990; MetaCyc GUANIDINOBUTYRASE-RXN; SABIO-RK 2030; BRENDA BR22731
Gene names in square brackets are Swiss-Prot proteins with that EC number.